MNXR135049: Acid:CoA ligase (AMP-forming)

Reaction: diphosphate + AMP + Acyl-CoA = Acid + ATP + CoA
Not balanced or not checked.
EC numbers: 6.2.1.2 (medium-chain acyl-CoA ligase)

The same reaction in each source database:
- ModelSEED rxn05829 (Acid:CoA ligase (AMP-forming); R00389): ATP + CoA + Acid = PPi + AMP + Acyl-CoA
